MNXR147660: D-xylonate hydro-lyase

Reaction: D-xylonate (MNXM1105052) = 2-dehydro-3-deoxy-D-arabinonate (MNXM727325) + H2O (WATER)
Mass and charge balanced.
Compounds:
- D-xylonate (MNXM1105052; chebi:17746), C5H9O6, charge -1, SMILES O=C([O-])[C@H](O)[C@@H](O)[C@H](O)CO
- 2-dehydro-3-deoxy-D-arabinonate (MNXM727325; chebi:16699), C5H7O5, charge -1, SMILES O=C([O-])C(=O)C[C@H](O)CO
- H2O (WATER; mnx:WATER), H2O, charge 0, SMILES [H]O[H]
EC numbers: 4.2.1.82 (xylonate dehydratase)

The same reaction in each source database:
- KEGG R02429 (D-xylonate hydro-lyase): D-Xylonate <=> 2-Dehydro-3-deoxy-D-xylonate + H2O
- MetaCyc XYLONATE-DEHYDRATASE-RXN: D-xylonate => H2O + 2-dehydro-3-deoxy-D-pentonate
- Rhea 19157: D-xylonate = 2-dehydro-3-deoxy-D-arabinonate + H2O
- SABIO-RK 2364: D-Xylonate = H2O + 2-Dehydro-3-deoxy-D-xylonate
- ModelSEED rxn27446 (xylonate dehydratase; D-xylo-aldonate dehydratase; D-xylonate dehydratase; D-xylonate hydro-lyase; D-xylonate hydro-lyase (2-dehydro-3-deoxy-D-xylonate-forming); XYLONATE-DEHYDRATASE-RXN.c): D-xylonate = H2O + 2-Dehydro-3-deoxy-L-pentonate
